Putrescine biosynthesis via agmatine pathway in Salmonella paratyphi C (strain RKS4594)

Class: Amine and polyamine biosynthesis

Sub-pathway: putrescine from agmatine
Step 1 of 1: Agmatinase, gene speB (SPC_3141), UniProt C0PY54, EC 3.5.3.11
  agmatine + H2O = urea + putrescine [RHEA:13929]
  Cofactors: Mn(2+)
  Evidence for the pathway: by sequence model
